# FOXJ3
Organism: Homo sapiens
Identifier: Q9UPW0
Protein name: Forkhead box protein J3

Regulation collected from pathway and interaction resources:
- AR (Androgen receptor) regulates transcription of FOXJ3 [HTRIdb; PMID 20610535]
- FOXP3 (Forkhead box protein P3) regulates transcription of FOXJ3 [HTRIdb; PMID 20554955]
- hsa-miR-107 targets the mRNA of FOXJ3 [miRTarBase; PMID 32305992]
- hsa-miR-122a;hsa-miR-122 targets the mRNA of FOXJ3 [miRTarBase; PMID 19296470]
- hsa-miR-27b targets the mRNA of FOXJ3 [miRTarBase; PMID 26849429]
- hsa-miR-494-3p targets the mRNA of FOXJ3 [miRTarBase; PMID 23047984]
- Binding partners, no direction known: MED23 [HPRD, SPIKE; PMID 12421765, 17145710]

Intercellular roles and location: intracellular